Phb2 (MGI:MGI:102520)
Organism: Mus musculus
Type: Gene Ontology causal activity model

Annotated activities:
- Phb2 acts causally upstream of or within negative regulation of intracellular estrogen receptor signaling pathway [genetic interaction, mutant phenotype: PMID 17065319, PMID 17785450]
- Phb2 acts causally upstream of or within negative regulation of mammary gland epithelial cell proliferation [mutant phenotype: PMID 17065319]
- Phb2 acts causally upstream of or within regulation of branching involved in mammary gland duct morphogenesis [mutant phenotype: PMID 17065319]
- Phb2 acts causally upstream of or within mammary gland alveolus development (results in development of mammary gland alveolus) [mutant phenotype: PMID 17065319]
- Phb2 acts causally upstream of or within mammary gland branching involved in thelarche [mutant phenotype: PMID 17065319]
- Phb2 has protein binding; input Skp2 [physical interaction: PMID 17785450]
Other statements:
- Phb2 (located in mitochondrion (part of brain)) [high throughput direct assay: PMID 14651853]
- Phb2 (located in mitochondrion (part of liver)) [high throughput direct assay: PMID 14651853]
- Phb2 (located in mitochondrion (part of metanephros)) [high throughput direct assay: PMID 14651853]
- Phb2 (located in mitochondrion) [high throughput direct assay: PMID 18614015]